Organism: Cryptococcus deneoformans (strain B-3501A) (Cryptococcus neoformans var. neoformans serotype D)

Member: Thymidylate synthase, gene TMP1 (CNBJ2230), UniProt P0CS13, EC 2.1.1.45
  dUMP + (6R)-5,10-methylene-5,6,7,8-tetrahydrofolate = 7,8-dihydrofolate + dTMP [RHEA:12104]

Pathway: dTTP biosynthesis (pyrimidine metabolism) in Cryptococcus deneoformans (strain B-3501A) (Cryptococcus neoformans var. neoformans serotype D).
